EC 2.7.4.14: UMP/CMP kinase (BRENDA) (part 1 of 2)
Reaction: ATP + UMP = ADP + UDP
Class: Transferases > Transferring phosphorus-containing groups > Phosphotransferases with a phosphate group as acceptor
Synonyms: ATP:UMP-CMP phosphotransferase, CMP kinase, CMP/UMP kinase, CMPK, CMPK1, CTP:CMP phosphotransferase, cytidine monophosphate kinase, cytidylate kinase, dCK, deoxycytidine kinase, kinase, cytidylate (phosphorylating), More, MssA protein, nucleoside monophosphate kinase, P25, pyrimidine nucleoside monophosphate kinase, UCK, UMP-CMP kinase, UMP-CMP kinase 2, UMP-CMPK2, UMP/CMP kinase, UMP/CMP kinase 1, UMP/CMPK1, UMPK, uridine monophosphate/cytidine monophosphate kinase
BRENDA pathways: purine metabolism; pyrimidine metabolism
KEGG pathways: Biosynthesis of secondary metabolites; Purine metabolism; Pyrimidine metabolism
MetaCyc pathways: CMP phosphorylation; UTP and CTP de novo biosynthesis; adenosine ribonucleotides de novo biosynthesis; pyrimidine deoxyribonucleotide phosphorylation

Protein in Homo sapiens: studied in [Scott 1979, Teng 1976, Pearman 2001, Liou 2002, Pasti 2003, Alexandre 2007b, Liou 2010]; CMPK1 (P30085) [Van Rompay 1999, Topalis 2007a, Alexandre 2007a, Topalis 2007b, Chen 2017]; CMPK1 (P30085) (African-American, Caucasian-American, Han Chinese-American, and Mexican-American subjects) [Kocabas 2008]; CMPK2 (Q5EBM0) [Xu 2008, Zhang 2020]; CMPK1 (P30085) (gene CMPK1) [Tsao 2015, Topalis 2016, Liu 2016]
Reaction and mechanism in Homo sapiens: ATP + UMP = ADP + UDP (formation of a ternary complex, addition of substrates is random) [Scott 1979]
Natural substrates and products in Homo sapiens: ATP + CMP -> ADP + CDP (the enzyme is required during rapid cell growth) [Pearman 2001]; ATP + CMP -> ADP + CDP (the enzyme plays a crucial role in the formation of UDP, CDP and dCDP which are required for cellular nucleic acid synthesis) [Liou 2002]; ATP + dCMP -> ADP + dCDP (the enzyme plays a crucial role in the formation of UDP, CDP and dCDP which are required for cellular nucleic acid synthesis) [Liou 2002]; ATP + UMP -> ADP + UDP (the enzyme plays a crucial role in the formation of UDP, CDP and dCDP which are required for cellular nucleic acid synthesis) [Liou 2002]; ATP + CMP -> ADP + CDP (the enzyme catalyses an important step in the phosphorylation of UTP, CTP and dCTP. It is also involved in the necessary phosphorylation by cellular kinases of nucleoside analogs used in antiviral therapies) [Pasti 2003]; ATP + dCMP -> ADP + dCDP (the enzyme catalyses an important step in the phosphorylation of UTP, CTP and cCTP. It is also involved in the necessary phosphorylation by cellular kinases of nucleoside analogs used in antiviral therapies) [Pasti 2003]; ATP + UMP -> ADP + UDP (the enzyme catalyses an important step in the phosphorylation of UTP, CTP and cCTP. It is also involved in the necessary phosphorylation by cellular kinases of nucleoside analogs used in antiviral therapies) [Pasti 2003]; UMP-CMPK2 may have other functions in addition to the supply of substrates for mtDNA synthesis, it is highly expressed in leukemia cells, in bone marrow, and is tightly correlated with macrophage activation and inflammatory response [Xu 2008]; ATP + CMP -> ADP + CDP [Topalis 2007b, Alexandre 2007b, Tsao 2015, Topalis 2016, Liu 2016]; ATP + dCMP -> ADP + dCDP [Topalis 2007b, Topalis 2016]; the enzyme is involved in the phosphorylation of nucleic acid precursors, and is critical in the ribo- and deoxyribonucleoside salvage pathway, as well as the anabolic phosphorylation of nucleoside analogues used in viral and anticancer therapies, e.g. cidofovir, which is activated by the enzyme, overview [Topalis 2007b]; ATP + dCMP -> ADP + dCDP (higher activity with the D-enantiomer compared to the L-enantiomer) [Alexandre 2007b]; ATP + dUMP -> ADP + dUDP (higher activity with the D-enantiomer compared to the L-enantiomer) [Alexandre 2007b]; ATP + UMP -> ADP + UDP [Alexandre 2007b, Tsao 2015, Topalis 2016, Liu 2016]; ATP + 5-aza-cidofovir -> ADP + phospho-5-aza-cidofovir [Topalis 2016]; ATP + cidofovir -> ADP + phospho-cidofovir (i.e. (S)-[1-(4-amino-2-oxo-pyrimidin-1-yl)-3-hydroxy-propan-2-yl]oxy-methylphosphonic acid) [Topalis 2016]
Natural substrates and products in Homo sapiens: ATP + cytarabine -> ADP + phospho-cytarabine (anticancer drug, phosphorylation catalyzed by the enzyme in cidofovir-resistant HaCaT cells) [Topalis 2016]; ATP + dUMP -> ADP + dUDP [Topalis 2016]; ATP + gemcitabine -> ADP + phospho-gemcitabine (i.e. 2',2'-difluorodeoxycytidine) [Topalis 2016]; hyperensitivity and resistance against anti-cancer drugs in the different cervical tumour cell lines, effects of changes on UMP/CMPK1 expression on CTP and UTP synthesis , overview [Topalis 2016]
Substrates and products in Homo sapiens: ATP + AMP <=> ADP + ADP [Scott 1979, Teng 1976, Van Rompay 1999]; ATP + CMP <=> ADP + CDP [Scott 1979]; ATP + UMP <=> ADP + UDP [Scott 1979]; dATP + UMP <=> dADP + ADP [Scott 1979]; formation of a ternary complex, addition of substrates is random [Scott 1979]; ATP + CMP -> ADP + CDP [Teng 1976, Van Rompay 1999, Pearman 2001, Liou 2002, Pasti 2003, Topalis 2007a, Chen 2017]; ATP + dUMP -> ADP + dUDP [Teng 1976, Van Rompay 1999, Tsao 2015]; ATP + UMP -> ADP + UDP [Teng 1976, Van Rompay 1999, Pearman 2001, Liou 2002, Pasti 2003, Topalis 2007a, Chen 2017]; ATP + 1-beta-D-arabinofuranosylcytosine -> ADP + ? [Van Rompay 1999]; ATP + 2',2'-difluorodeoxycytidine -> ADP + ? [Van Rompay 1999]; ATP + ara-CMP -> ADP + ara-CDP [Van Rompay 1999, Liou 2002, Pasti 2003]; ATP + dAMP -> ADP + dADP [Van Rompay 1999]; ATP + dCMP -> ADP + dCDP [Van Rompay 1999, Liou 2002, Topalis 2007a, Tsao 2015, Chen 2017]; ATP + beta-D-2',3'-dideoxy-CMP + H2O -> ADP + ? [Liou 2002]; ATP + beta-L-2',3'-dideoxy-2',3'-didehydro-5-fluoro-CMP -> ADP + ? [Liou 2002]; ATP + beta-L-2',3'-dideoxy-CMP + H2O -> ADP + ? [Liou 2002]; ATP + beta-L-dioxolane-cytidine -> ADP + ? [Liou 2002]; ATP + gemcitabine monophosphate -> ADP + ? [Liou 2002]; ATP + L-(-)-2',3'-dideoxy-3'-thia-CMP -> ADP + L-(-)-2',3'-dideoxy-3'-thia-CDP [Liou 2002]; ATP + L-(-)-2',3'-dideoxy-5-fluoro-3'-thia-CMP -> ADP + ? [Liou 2002]; CTP + CMP -> CDP + CDP [Liou 2002]; dATP + CMP -> dADP + CDP [Liou 2002]; dATP + UMP -> dADP + ADP [Liou 2002]; dCTP + dCMP -> dCDP + dCDP [Liou 2002]; dCTP + UMP -> dGDP + UDP [Liou 2002]; dGTP + CMP -> dGDP + CDP [Liou 2002]; dGTP + UMP -> dGDP + UDP [Liou 2002]; GTP + CMP -> GDP + CDP [Liou 2002]; GTP + dCMP -> GDP + dCDP [Liou 2002]; GTP + UMP -> GDP + UDP [Liou 2002]; TTP + CMP -> TDP + CDP [Liou 2002]; TTP + dCMP -> TDP + dCMP [Liou 2002]; TTP + UMP -> TDP + UDP [Liou 2002]; ATP + beta-L-2',3'-dideoxy-3'-thiacytidine monophosphate -> ADP + beta-L-2',3'-dideoxy-3'-thiacytidine diphosphate [Pasti 2003]; the UMP-CMP kinase has a relaxed enantiospecificity for the nucleoside monophosphate acceptor site, but it is restricted to D-nucleotides at the donor site [Pasti 2003]; ATP + (S)-1-(3-hydroxy-2-phosphonylmethoxypropyl) cytosine -> ADP + (S)-1-(3-hydroxy-2-phosphonylmethoxypropyl) cytosine (Cidofovir) [Topalis 2007a]; ATP + dUMP -> ADP + dUDP (no activity with CDP, dTMP, AMP, GMP) [Topalis 2007a]; ATP + beta-D-2'-azido-2'-dCMP -> ADP + beta-D-2'-azido-2'-dCDP [Alexandre 2007a]
Substrates and products in Homo sapiens: ATP + beta-D-2'-azido-2'-dUMP -> ADP + beta-D-2'-azido-2'-dUDP [Alexandre 2007a]; ATP + beta-L-2'-azido-2'-dCMP -> ADP + beta-L-2'-azido-2'-dCDP [Alexandre 2007a]; ATP + beta-L-2'-azido-2'-dUMP -> ADP + beta-L-2'-azido-2'-dUDP [Alexandre 2007a]; ATP + D-CMP -> ADP + D-CDP [Alexandre 2007a]; ATP + D-dCMP -> ADP + D-dCDP [Alexandre 2007a]; ATP + D-dUMP -> ADP + D-dUDP [Alexandre 2007a]; ATP + D-UMP -> ADP + D-UDP [Alexandre 2007a]; ATP + L-3TCMP -> ADP + L-3TCMP [Alexandre 2007a]; ATP + L-CMP -> ADP + L-CDP (poor substrate) [Alexandre 2007a]; ATP + L-dCMP -> ADP + L-dCDP (slower phosphorylation than the D-enantiomers) [Alexandre 2007a]; ATP + L-dUMP -> ADP + L-dUDP (slower phosphorylation than the D-enantiomers) [Alexandre 2007a]; ATP + gemcitabine -> ADP + gemcitabine monophosphate (activity of DCK; product: i.e. 2',2'-difluorodeoxycytidine 5'-monophosphate) [Kocabas 2008]; ATP + gemcitabine phosphate -> ADP + gemcitabine diphosphate (activity of CMPK; product: i.e. 2',2'-difluorodeoxycytidine 5'-diphosphate) [Kocabas 2008]; ATP + CMP -> ADP + CDP (low activity) [Xu 2008]; ATP + dCMP -> ADP + dCDP (high activity) [Xu 2008]; ATP + dUMP -> ADP + dUDP (best substrate) [Xu 2008]; ATP + UMP -> ADP + UDP (low activity) [Xu 2008]; substrate/product binding site determination and kinetics using MABA-CDP in a competition assay, overview [Topalis 2007b]; ATP + 2'-azido-CMP -> ADP + 2'-azido-CDP (4fold higher activity with 2'-azido-dCMP than with 2'-azido-CMP) [Alexandre 2007b]; ATP + 2'-azido-D-dCMP -> ADP + 2'-azido-D-dCDP [Alexandre 2007b]; ATP + 2'-azido-D-dUMP -> ADP + 2'-azido-D-dUDP [Alexandre 2007b]; ATP + 2'-azido-dCMP -> ADP + 2'-azido-dCDP (4fold higher activity with 2'-azido-dCMP than with 2'-azido-CMP) [Alexandre 2007b]; ATP + 2'-azido-dUMP -> ADP + 2'-azido-dUDP (similar activity with 2'-azido-UMP and 2'-azido-dUMP) [Alexandre 2007b]; ATP + 2'-azido-L-dCMP -> ADP + 2'-azido-L-dCDP [Alexandre 2007b]; ATP + 2'-azido-L-dUMP -> ADP + 2'-azido-L-dUDP [Alexandre 2007b]; ATP + 2'-azido-UMP -> ADP + 2'-azido-UDP (similar activity with 2'-azido-UMP and 2'-azido-dUMP) [Alexandre 2007b]; ATP + L-CMP -> ADP + L-CDP [Alexandre 2007b]; ATP + L-dCMP -> ADP + L-dCDP [Alexandre 2007b]; ATP + L-dUMP -> ADP + L-dUDP [Alexandre 2007b]; the enzyme shows enantioselectivity, acceptor-binding site structure of human UMP-CMP kinase in the closed form or in ligand-bound forms, overview [Alexandre 2007b]; ATP + CMP -> ADP + CDP (preferred substrate) [Tsao 2015]
Substrates and products in Homo sapiens: ATP + UMP -> ADP + UDP (preferred substrate) [Tsao 2015]; CMP and UMP are the preferred substrates for purified CMPK, and it has lower affinity to dCMP and dUMP [Tsao 2015]; ATP + 5-aza-cidofovir -> ADP + phospho-5-aza-cidofovir (wild-type enzyme) [Topalis 2016]; ATP + cidofovir -> ADP + phospho-cidofovir (i.e. (S)-[1-(4-amino-2-oxo-pyrimidin-1-yl)-3-hydroxy-propan-2-yl]oxy-methylphosphonic acid, wild-type enzyme) [Topalis 2016]; ATP + CMP -> ADP + CDP (wild-type enzyme and mutant P64T) [Topalis 2016]; ATP + cytarabine -> ADP + phospho-cytarabine (i.e. araC, wild-type enzyme and mutant P64T) [Topalis 2016]; ATP + dCMP -> ADP + dCDP (wild-type enzyme and mutant P64T) [Topalis 2016]; ATP + dUMP -> ADP + dUDP (wild-type enzyme) [Topalis 2016]; ATP + gemcitabine -> ADP + phospho-gemcitabine (i.e. 2',2'-difluorodeoxycytidine, wild-type enzyme) [Topalis 2016]; ATP + UMP -> ADP + UDP (wild-type enzyme and mutant P64T) [Topalis 2016]; mutants P64T/R134M and R134M show no activity with all substrates [Topalis 2016]
Cofactors in Homo sapiens: ATP [Kocabas 2008, Xu 2008, Topalis 2007b, Alexandre 2007b, Tsao 2015, Topalis 2016, Liu 2016]
Metals and ions in Homo sapiens: Mg2+ (optimal concentration is 2-3 mM) [Scott 1979]; Mg2+ (strong requirement, maximal activity at 3 mM) [Pearman 2001]; Mg2+ [Topalis 2007a, Kocabas 2008, Xu 2008, Topalis 2007b, Alexandre 2007b]; Mg2+ (required) [Tsao 2015, Topalis 2016, Liu 2016]
Activators (+) in Homo sapiens: doxorubicin (binding of doxorubicin to the enzyme (CMPK1) activates the phosphorylation of CMP, dCMP, and UMP. Doxorubicin might bind to the nonactive site of CMPK1 and regulate its activity with magnesium) [Chen 2017]
Inhibitors (-) in Homo sapiens: CuSO4 (0.25 mM, 96% inhibition of enzyme form UMPK1 and 92% inhibition of enzyme form UMPK2) [Teng 1976]; HgCl2 (0.25 mM, complete inhibition of enzyme form UMPK1 and UMPK2) [Teng 1976]; lead nitrate (0.25 mM, 52% inhibition of enzyme form UMPK1 and 40% inhibition of enzyme form UMPK2) [Teng 1976]; ZnCl2 (0.25 mM, 55% inhibition of enzyme form UMPK1 and 30% inhibition of enzyme form UMPK2) [Teng 1976]; CTP (inhibits reaction with ATP and UMP, CMP or dCMP) [Liou 2002]; dCTP (inhibits reaction with ATP and UMP, CMP or dCMP) [Liou 2002]; TTP (inhibits reaction with ATP and UMP, CMP or dCMP) [Liou 2002]; UTP (inhibits reaction with ATP and UMP, CMP or dCMP) [Liou 2002]; CMP (substrate inhibition above 0.2 mM) [Pasti 2003]; UMP (substrate inhibition above 0.2 mM) [Pasti 2003]; 5-Br-uracil vinylphosphonate [Topalis 2007a]; 5-Cl-uracil vinylphosphonate [Topalis 2007a]; 5-F-Phe-uracil vinylphosphonate [Topalis 2007a]; 5-Phe-S-uracil vinylphosphonate [Topalis 2007a]; 5-Phe-uracil vinylphosphonate [Topalis 2007a]; uracil vinylphosphonate [Topalis 2007a]; L-CMP (excess of L-CMP) [Alexandre 2007a]
Ki in Homo sapiens: 0.12 mM for CMP (pH 7.4, 37°C, GST fusion UMP/CMP kinase) [Pasti 2003]; 0.5 mM for CMP (pH 7.4, 37°C, His-tagged UMP/CMP kinase) [Pasti 2003]; 0.5 mM for UMP (pH 7.4, 37°C, GST fusion UMP/CMP kinase) [Pasti 2003]; 1.5 mM for UMP (pH 7.4, 37°C, His-tagged UMP/CMP kinase) [Pasti 2003]; 0.016 mM for 5-Cl-uracil vinylphosphonate [Topalis 2007a]; 0.017 mM for 5-Br-uracil vinylphosphonate [Topalis 2007a]; 0.028 mM for 5-Phe-S-uracil vinylphosphonate [Topalis 2007a]; 0.7 mM for uracil vinylphosphonate [Topalis 2007a]
IC50 in Homo sapiens: 0.03 mM for 5-Cl-uracil vinylphosphonate [Topalis 2007a]; 0.035 mM for 5-Br-uracil vinylphosphonate [Topalis 2007a]; 0.05 mM for 5-Phe-S-uracil vinylphosphonate [Topalis 2007a]; 0.12 mM for 5-Phe-S-uracil vinylphosphonate (amplitude 50%) [Topalis 2007a]; 0.23 mM for 5-F-Phe-uracil vinylphosphonate [Topalis 2007a]; 1.2 mM for uracil vinylphosphonate [Topalis 2007a]
KM in Homo sapiens: 0.026 mM for CMP (37°C enzyme form UMPK 1) [Teng 1976]; 0.028 mM for CMP (37°C, enzyme form UMPK2) [Teng 1976]; 0.053 mM for UMP (37°C, enzyme form UMPK1) [Teng 1976]; 0.064 mM for UMP (37°C, enzyme form UMPK2) [Teng 1976]; 0.25 mM for ATP (37°C, enzyme form UMPK2) [Teng 1976]; 0.36 mM for ATP (37°C, enzyme form UMPK1) [Teng 1976]; 0.45 mM for 2',2'-difluorodeoxycytidine (pH 8.0, 37°C) [Van Rompay 1999]; 0.5 mM for CMP (pH 8.0, 37°C) [Van Rompay 1999]; 1.4 mM for araCMP (pH 8.0, 37°C) [Van Rompay 1999]; 1.6 mM for UMP (pH 8.0, 37°C) [Van Rompay 1999]; 5.9 mM for dUMP (pH 8.0, 37°C) [Van Rompay 1999]; 0.015 mM for CMP (37°C, 196-aa and 228-aa enzyme form, in presence of 8 mM MgATP2-) [Liou 2002]; 0.023 mM for dCMP (37°C, 196-aa enzyme form, in presence of 8 mM MgATP2-) [Liou 2002]; 0.067 mM for UMP (37°C, 196-aa enzyme form, in presence of 8 mM MgATP2-) [Liou 2002]; 0.069 mM for UMP (37°C, 228-aa enzyme form, in presence of 8 mM MgATP2-) [Liou 2002]; 0.204 mM for ATP (37°C, 196-aa enzyme form, in presence of 8 mM MgATP2-) [Liou 2002]; 0.211 mM for CMP (37°C, 196-aa enzyme form, in presence of 8 mM MgATP2-) [Liou 2002]; 0.228 mM for beta-L-(-)-2',3'-dideoxy-2',3'-didehydro-5-fluoro-CMP (37°C) [Liou 2002]; 0.25 mM for L-(-)-2',3'-dideoxy-5-fluoro-3'-thia-CMP (37°C, His-tagged UMP/CMP kinase) [Liou 2002]; 0.272 mM for beta-D-2',3'-dideoxy-CMP (37°C) [Liou 2002]; 0.354 mM for dCMP (37°C, 196-aa enzyme form, in presence of 8 mM MgATP2-) [Liou 2002]; 0.494 mM for L-(-)-2',3'-dideoxy-3'-thia-CMP (37°C) [Liou 2002]; 0.513 mM for dCMP (37°C, 196-aa enzyme form, in presence of 8 mM MgATP2-) [Liou 2002]; 0.581 mM for gemcitabine monophosphate (37°C) [Liou 2002]; 0.697 mM for beta-L-2',3'-dideoxy-CMP (37°C) [Liou 2002]; 0.917 mM for ara-CMP (37°C) [Liou 2002]; 1.037 mM for beta-D-2',3'-dideoxy-CMP (37°C) [Liou 2002]; 0.02 mM for UMP (pH 7.4, 37°C, His-tagged UMP/CMP kinase) [Pasti 2003]; 0.022 mM for CMP (pH 7.4, 37°C) [Pasti 2003]; 0.044 mM for UMP (pH 7.4, 37°C) [Pasti 2003]; 0.045 mM for UMP (pH 7.4, 37°C, His-tagged UMP/CMP kinase) [Pasti 2003]; 0.07 mM for CMP (pH 7.4, 37°C, GST fusion UMP-CMP kinase) [Pasti 2003]; 0.14 mM for UMP (pH 7.4, 37°C, GST fusion UMP-CMP kinase) [Pasti 2003]; 0.15 mM for beta-L-2',3'-dideoxy-3'-thiacytidine monophosphate (pH 7.4, 37°C, His-tagged UMP/CMP kinase) [Pasti 2003]; 0.26 mM for ara-CMP (pH 7.4, 37°C, His-tagged UMP/CMP kinase) [Pasti 2003]; 0.3 mM for beta-L-2',3'-dideoxy-3'-thiacytidine monophosphate (pH 7.4, 37°C, GST fusion UMP-CMP kinase) [Pasti 2003]
KM in Homo sapiens: 0.34 mM for ara-CMP (pH 7.4, 37°C, GST fusion UMP-CMP kinase) [Pasti 2003]; 0.9 mM for dCMP (pH 7.4, 37°C, His-tagged UMP/CMP kinase) [Pasti 2003]; 1.1 mM for dCMP (pH 7.4, 37°C, GST fusion UMP-CMP kinase) [Pasti 2003]; 0.07 mM for CMP [Topalis 2007a]; 0.13 mM for UMP [Topalis 2007a]; 1 mM for Cidofovir [Topalis 2007a]; 1.1 mM for dCMP [Topalis 2007a]; 1.3 mM for dUMP [Topalis 2007a]; 0.02 mM for D-CMP [Alexandre 2007a]; 0.05 mM for D-UMP [Alexandre 2007a]; 0.15 mM for L-3TCMP [Alexandre 2007a]; 0.36 mM for beta-D-2'-azido-2'-dCMP [Alexandre 2007a]; 0.7 mM for L-dUMP (L-enantiomers have lower reaction rates) [Alexandre 2007a]; 0.73 mM for L-dCMP (L-enantiomers have lower reaction rates) [Alexandre 2007a]; 0.75 mM for L-CMP [Alexandre 2007a]; 0.9 mM for beta-D-2'-azido-2'-dUMP [Alexandre 2007a]; 1 mM for D-dCMP [Alexandre 2007a]; 1.2 mM for beta-L-2'-azido-2'-dCMP [Alexandre 2007a]; 1.3 mM for D-dUMP [Alexandre 2007a]; 1.3 mM for beta-L-2'-azido-2'-dUMP [Alexandre 2007a]; Km values of mutant enzymes, overview [Kocabas 2008]; 0.0146 mM for gemcitabine (wild-type DCK) [Kocabas 2008]; 0.246 mM for gemcitabine phosphate (wild-type CMPK) [Kocabas 2008]; 0.1 mM for dUMP (pH 8.0, 37°C, wild-type enzyme) [Xu 2008]; 1.31 mM for dCMP (pH 8.0, 37°C, wild-type enzyme) [Xu 2008]; 3.09 mM for CMP (pH 8.0, 37°C, wild-type enzyme) [Xu 2008]; 6.3 mM for UMP (pH 8.0, 37°C, wild-type enzyme) [Xu 2008]; 0.02 mM for D-CMP (pH 7.4, 37°C) [Alexandre 2007b]; 0.05 mM for D-UMP (pH 7.4, 37°C) [Alexandre 2007b]; 0.36 mM for 2'-azido-D-dCMP (pH 7.4, 37°C) [Alexandre 2007b]; 0.7 mM for L-dUMP (pH 7.4, 37°C) [Alexandre 2007b]; 0.73 mM for L-dCMP (pH 7.4, 37°C) [Alexandre 2007b]; 0.75 mM for L-CMP (pH 7.4, 37°C) [Alexandre 2007b]; 0.9 mM for 2'-azido-D-dUMP (pH 7.4, 37°C) [Alexandre 2007b]; 1 mM for D-dCMP (pH 7.4, 37°C) [Alexandre 2007b]; 1.2 mM for 2'-azido-L-dCMP (pH 7.4, 37°C) [Alexandre 2007b]; 1.3 mM for D-dUMP (pH 7.4, 37°C) [Alexandre 2007b]; 1.3 mM for 2'-azido-L-dUMP (pH 7.4, 37°C) [Alexandre 2007b]; 0.02 mM for CMP (pH and temperature not specified in the publication, recombinant wild-type enzyme) [Topalis 2016]; 0.1 mM for UMP (pH and temperature not specified in the publication, recombinant wild-type enzyme) [Topalis 2016]; 0.11 mM for dCMP (pH and temperature not specified in the publication, recombinant wild-type enzyme) [Topalis 2016]; 0.123 mM for CMP (pH and temperature not specified in the publication, recombinant mutant P64T) [Topalis 2016]; 0.25 mM for UMP (pH and temperature not specified in the publication, recombinant mutant P64T) [Topalis 2016]
KM in Homo sapiens: 0.315 mM for cytarabine (pH and temperature not specified in the publication, recombinant wild-type enzyme) [Topalis 2016]; 0.327 mM for cytarabine (pH and temperature not specified in the publication, recombinant mutant P64T) [Topalis 2016]; 0.97 mM for dCMP (pH and temperature not specified in the publication, recombinant mutant P64T) [Topalis 2016]; 1.034 mM for dUMP (pH and temperature not specified in the publication, recombinant wild-type enzyme) [Topalis 2016]; 2.08 mM for 5-aza-cidofovir (pH and temperature not specified in the publication, recombinant wild-type enzyme) [Topalis 2016]; 2.3 mM for Cidofovir (pH and temperature not specified in the publication, recombinant wild-type enzyme) [Topalis 2016]
kcat in Homo sapiens: 14 s-1 for beta-L-2',3'-dideoxy-3'-thiacytidine monophosphate (pH 7.4, 37°C, GST fusion UMP/CMP kinase) [Pasti 2003]; 30 s-1 for dCMP (pH 7.4, 37°C, GST fusion UMP-CMP kinase) [Pasti 2003]; 36 s-1 for beta-L-2',3'-dideoxy-3'-thiacytidine monophosphate (pH 7.4, 37°C, His-tagged UMP-CMP kinase) [Pasti 2003]; 45 s-1 for ara-CMP (pH 7.4, 37°C, GST fusion UMP-CMP kinase) [Pasti 2003]; 72 s-1 for CMP (pH 7.4, 37°C, GST fusion UMP-CMP kinase) [Pasti 2003]; 73 s-1 for dCMP (pH 7.4, 37°C, His-tagged UMP-CMP kinase) [Pasti 2003]; 92 s-1 for UMP (pH 7.4, 37°C, GST fusion UMP-CMP kinase) [Pasti 2003]; 130 s-1 for CMP (pH 7.4, 37°C, His-tagged UMP-CMP kinase) [Pasti 2003]; 130 s-1 for UMP (pH 7.4, 37°C, His-tagged UMP-CMP kinase) [Pasti 2003]; 150 s-1 for ara-CMP (pH 7.4, 37°C, His-tagged UMP-CMP kinase) [Pasti 2003]; 0.019 s-1 for cytarabine (pH and temperature not specified in the publication, recombinant mutant P64T) [Topalis 2016]; 0.036 s-1 for dCMP (pH and temperature not specified in the publication, recombinant mutant P64T) [Topalis 2016]; 0.09 s-1 for Cidofovir (pH and temperature not specified in the publication, recombinant wild-type enzyme) [Topalis 2016]; 0.31 s-1 for CMP (pH and temperature not specified in the publication, recombinant mutant P64T) [Topalis 2016]; 0.35 s-1 for UMP (pH and temperature not specified in the publication, recombinant mutant P64T) [Topalis 2016]; 0.47 s-1 for 5-aza-cidofovir (pH and temperature not specified in the publication, recombinant wild-type enzyme) [Topalis 2016]; 5.8 s-1 for dUMP (pH and temperature not specified in the publication, recombinant wild-type enzyme) [Topalis 2016]; 13.4 s-1 for dCMP (pH and temperature not specified in the publication, recombinant wild-type enzyme) [Topalis 2016]; 125 s-1 for CMP (pH and temperature not specified in the publication, recombinant wild-type enzyme) [Topalis 2016]; 130 s-1 for cytarabine (pH and temperature not specified in the publication, recombinant wild-type enzyme) [Topalis 2016]; 188 s-1 for UMP (pH and temperature not specified in the publication, recombinant wild-type enzyme) [Topalis 2016]
kcat/KM in Homo sapiens: 0.037 mM-1 s-1 for dCMP (pH and temperature not specified in the publication, recombinant mutant P64T) [Topalis 2016]; 0.04 mM-1 s-1 for Cidofovir (pH and temperature not specified in the publication, recombinant wild-type enzyme) [Topalis 2016]; 0.058 mM-1 s-1 for cytarabine (pH and temperature not specified in the publication, recombinant mutant P64T) [Topalis 2016]; 0.226 mM-1 s-1 for 5-aza-cidofovir (pH and temperature not specified in the publication, recombinant wild-type enzyme) [Topalis 2016]; 1.4 mM-1 s-1 for UMP (pH and temperature not specified in the publication, recombinant mutant P64T) [Topalis 2016]; 2.52 mM-1 s-1 for CMP (pH and temperature not specified in the publication, recombinant mutant P64T) [Topalis 2016]; 5.61 mM-1 s-1 for dUMP (pH and temperature not specified in the publication, recombinant wild-type enzyme) [Topalis 2016]; 122 mM-1 s-1 for dCMP (pH and temperature not specified in the publication, recombinant wild-type enzyme) [Topalis 2016]; 410 mM-1 s-1 for cytarabine (pH and temperature not specified in the publication, recombinant wild-type enzyme) [Topalis 2016]; 1880 mM-1 s-1 for UMP (pH and temperature not specified in the publication, recombinant wild-type enzyme) [Topalis 2016]; 6250 mM-1 s-1 for CMP (pH and temperature not specified in the publication, recombinant wild-type enzyme) [Topalis 2016]
Specific activity in Homo sapiens: 337 µmol/min/mg [Scott 1979]
Function in Homo sapiens: malfunction (knockdown of CMPK delays DNA repair during recovery from UV damage in serum-deprived cells but not in the cells without serum deprivation. Exogenous supply of cytidine or deoxycytidine facilitates DNA repair dependent on CMPK in serum-deprived cells. But CMPK knockdown does not affect the steady state level of dCTP in serum-deprived cells. Re-expression of wild-type but not N-terminus deleted CMPK restores the efficiency of DNA repair in CMPK knockdown cells) [Tsao 2015]; the N-terminal region of CMPK is essential for the complex formation and recruitment to DNA damage sites [Tsao 2015]; physiological function (the enzyme enzyme catalyzes CDP formation in DNA repair, the synthesis of dCDP or CDP determines the rate of repair. The N-terminal 32-amino-acid of enzyme CMPK is required for its recruitment to DNA damage sites in a Tip60-dependent manner, complex of CMPK/RNR/Tip60 and the recruitment to the sites of DNA damage, overview. Site-specific dCDP formation via CMPK provides a means to facilitate DNA repair in serum-deprived cells, analysis of functional contribution of CMPK to dCTP pool and the rate of DNA compared in MCF-7 cells in serum-containing and serum-deprived conditions) [Tsao 2015]; malfunction (mutations P64T and R134M as well as downregulation of UMP/CMPK1 expression are observed in SiHaCDV and HeLaCDV, respectively, leading to alterations of cidofovir metabolism and resistance against cidofovir in the cervical tumour cell lines. In HaCaTCDV, no mutations of the uck gene are found and no impairment of UMP/CMPK1 activity is observed) [Topalis 2016]; metabolism (the first and last phosphorylation steps of cytidine 2'-deoxynucleoside analogues are catalyzed, respectively, by deoxycytidine kinase (dCK) and nucleoside diphosphate kinase (NDPK)) [Topalis 2016]; anticancer drugs, analogues of 2'-deoxycytidine (dC) (i.e. lamivudine and emtricitabine) or 2'-deoxycytidine monophosphate (dCMP) (i.e. CDV), require phosphorylation by UMP/CMPK. The anticancer agents cytarabine (araC) and gemcitabine (dFdC) are activated by UMP/CMPK1 following prior conversion to their 5?-monophosphate forms by dCK [Topalis 2016]; physiological function (the cytosolic UMP/CMP kinase 1, is a key enzyme in the activation of antiviral and anticancer drugs and catalyzes the phosphorylation of (d)CMP analogues to their diphosphate forms) [Topalis 2016]; analysis of gene expression data associated to nuclear CMPK1 expression, overview [Liu 2016]
Function in Homo sapiens: physiological function (the enzyme catalyzes phosphorylation of pyrimidine nucleoside monophosphates, which is essential for de novo biosynthesis of pyrimidines. Nuclear CMPK1 isozyme is indicative of poor prognosis in triple negative breast cancers, TNBC, and its expression may be related to dysregulation of extracellular matrix and cell cycle molecules, clinical significance of CMPK1 in TNBC patients., overview. CMPK1 performs a crucial role in activation of nucleoside analogues used as chemotherapy against human cancers and pathogenic viruses) [Liu 2016]
Expression in Homo sapiens: up-regulated (CMPK2 expression and NLRP3 inflammasome activation, downstream pro-IL-18 and pro-IL-1beta expression, and IL-18 and IL-1beta release, are all significantly increased in missed abortion tissues or LPS-induced HTR8/SVneo cells. Pigment epithelium-derived factor reverses the increase in CMPK2 expression) [Zhang 2020]
Localisation in Homo sapiens: cytosol [Van Rompay 1999, Topalis 2016]; nucleus [Van Rompay 1999]; cytoplasm [Liou 2002]; mitochondrion (UMP-CMPK2 contains an N-terminal mitochondrial targeting sequence) [Xu 2008]; nucleus (localization of enzyme CMPK at DNA damage sites, co-localization and complex formation with Tip60 and ribonucleotide reductase) [Tsao 2015]; cytoplasm (cytoplasmic isozyme) [Liu 2016]; nucleus (nuclear isozyme) [Liu 2016]; mitochondrion [Zhang 2020]
Source tissue in Homo sapiens: erythrocyte [Scott 1979, Teng 1976]; A-549 cell (lung carcinoma) [Pearman 2001]; bone marrow [Pearman 2001, Xu 2008]; Burkitt lymphoma cell [Pearman 2001]; fetus [Pearman 2001]; G-361 cell (melanoma cell) [Pearman 2001]; HeLa-S3 cell [Pearman 2001, Liou 2002, Liou 2010, Liu 2016]; K-562 cell (chronic myelogenous leukemia cell) [Pearman 2001]; leukocyte [Pearman 2001]; liver [Pearman 2001]; lymph node [Pearman 2001]; macrophage [Pearman 2001, Xu 2008]; MOLT-4 cell (lymphoblastic leukemia cell) [Pearman 2001]; two mRNA species are expressed in all immune tissues examined, an all cases the 3.4 kb form is the more prominent RNA species [Pearman 2001]; NCI-H660 cell (promyelocytic leukemia) [Pearman 2001]; peripheral blood mononuclear cell [Pearman 2001]; RAJI cell [Pearman 2001]; spleen [Pearman 2001]; SW-480 cell (colorectal adenocarcinoma cell) [Pearman 2001]; thymus [Pearman 2001]; vermiform appendix [Pearman 2001]; HeLa cell [Xu 2008]; K-562 cell (chronic myelogenous leukemia cell line) [Xu 2008]; leukemia cell (high expression) [Xu 2008]; MOLT-4 cell (lymphoblastic leukemia cell line) [Xu 2008]; HCT-116 cell [Liou 2010]; HCT-8 cell [Liou 2010]; MCF-7 cell [Liou 2010, Tsao 2015]; PANC-1 cell [Liou 2010]; T-84 cell [Liou 2010]; WI-38 cell [Liou 2010]; breast adenocarcinoma cell [Tsao 2015]; HaCaT cell (cidofovir-resistant tumour cell line, no infection with human papilloma virus) [Topalis 2016]; HeLa cell (cidofovir-resistant tumour cell line, infection with human papilloma virus) [Topalis 2016]; SiHa cell (cidofovir-resistant tumour cell line, infection with human papilloma virus) [Topalis 2016]; breast cancer cell (distribution of the enzyme expression in different cancer tissue samples, overview) [Liu 2016]; chorion [Zhang 2020]; decidua [Zhang 2020]
Variants in Homo sapiens: determination and analysis of 28 polymorphisms in DCK/CMPK enzymes, genotyping with humans of different ethnic origins, overview. Variant allozyme enzyme activities range from 32 to 105% of the wild-type enzyme for DCK and from 78 to 112% of wild-type enzyme for CMPK, with no significant differences in apparent Km values for either enzyme except for a DCK Val24/Ser122 double variant allozyme, overview [Kocabas 2008]; E448G (site-directed mutagenesis) [Xu 2008]; construction of a UMP-CMPK2DELTA21 mutant lacking the mitochondrial targeting sequence [Xu 2008]; enzyme knockdown in MCF-7 cells using a CMPK shRNA lentivirus [Tsao 2015]; modeling studies of the P64T and R134M amino acid changes, structure-function relationship analysis of mutant UMP/CMPK1s, effect of the two mutations on the stability of the UMP/CMPK1 protein is assessed by circular dichroism, overview [Topalis 2016]; P64T (naturally occuring mutation, involved in alterations of cidofovir metabolism and resistance against cidofovir in cervical tumour cell lines, thermoresistant mutant compared to the wild-type enzyme. The P64T substitution may modify the distance between Ile62, Val63 and CMP, and therefore reduce the intensity or abolish the interactions observed in the wild-type UMP/CMPK1 at this position) [Topalis 2016]; R134M (naturally occuring mutation, involved in alterations of cidofovir metabolism and resistance against cidofovir in cervical tumour cell lines, thermosensitive similar to the wild-type enzyme. The typical interactions established between an arginine to bridge the phosphate of ATP and CMP for the enzymatic reaction are abolished in the presence of Met134) [Topalis 2016]
Subunits in Homo sapiens: x * 22222, calculation from nucleotide sequence [Pearman 2001]; DCK and CMPK structural models from crystal structures, overview [Kocabas 2008]; x * 22000 [Liu 2016]
Molecular weight in Homo sapiens: 22222 Da (x * 22222, calculation from nucleotide sequence) [Pearman 2001]; 22000 Da (x * 22000) [Liu 2016]
pH optimum in Homo sapiens: 8 (assay at) [Xu 2008]; 7.4 (assay at) [Alexandre 2007b]; 7.5 (assay at) [Chen 2017]
Temperature optimum in Homo sapiens: 37 °C (assay at) [Xu 2008, Alexandre 2007b, Chen 2017]
pH stability in Homo sapiens: more stable in histidine buffer than in phosphate buffer [Scott 1979]; 6.5 (more stable than at higher pH) [Scott 1979]
Thermal stability in Homo sapiens: 20 °C (in absence of glycerol, the half-life of a preparation with a specific activity of 80 is about 10 min, inactivation is partially reversed by addition of 2-mercaptoethanol) [Scott 1979]; 25 °C (30 min, stable) [Teng 1976]; 40 °C (30 min, enzyme form UMPK2 loses 70% of maximal activity, enzyme form UMPK1 loses 30% of its activity) [Teng 1976]; 45 °C (30 min, enzyme form UMPK2 loses more than 80% of maximal activity, enzyme form UMPK1 loses more than 60% of its activity) [Teng 1976]; 50 °C (30 min, enzyme forms UMPK2 and UMPK1 lose 90% of its activity) [Teng 1976]; 70 °C (inactivation of wild-type enzyme and mutant R134M enzyme, only partial denaturation of mutant P64T) [Topalis 2016]
Stability in Homo sapiens: more stable in histidine than in phosphate buffer [Scott 1979]; the purified enzyme is notably unstable [Scott 1979]
Storage in Homo sapiens: -20°C, concentrated enzyme solution in 30% glycerol, less than 5% loss of activity per month [Scott 1979]
Crystal structure in Homo sapiens: of the selenomethionine labelled protein in complex with UMP, CMP, ADP, AMP-PCP, cidofovor and P1-(5-adenosyl) P5-(5-uridyl) pentaphosphate [Topalis 2007a]

References:
[Scott 1979] Scott, E.M.; Wright, R.C. Kinetics and equilibria of pyrimidine nucleoside monophosphate kinase from human erythrocytes (1979), Biochim. Biophys. Acta, 571, 45-54.
[Teng 1976] Teng, Y.S.; Chen, S.H.; Scott, C.R. Human erythrocyte pyrimidine nucleoside monophosphate kinase. Partial purification and properties of two allelic gene products (1976), J. Biol. Chem., 251, 4179-4183.
[Van Rompay 1999] Van Rompay, A.R.; Johansson, M.; Karlsson, A. Phosphorylation of deoxycytidine analog monophosphates by UMP-CMP kinase: molecular characterization of the human enzyme (1999), Mol. Pharmacol., 56, 562-569.
[Pearman 2001] Pearman, A.T.; Castro-Faria-Neto, H.C.; McIntyre, T.M.; Prescott, S.M.; Stafforini, D.M. Characterization of human UMP-CMP kinase enzymatic activity and 5' untranslated region (2001), Life Sci., 69, 2361-2370.
[Liou 2002] Liou, J.Y.; Dutschman, G.E.; Lam, W.; Jiang, Z.; Cheng, Y.C. Characterization of human UMP/CMP kinase and its phosphorylation of D- and L-form deoxycytidine analogue monophosphates (2002), Cancer Res., 62, 1624-1631.
[Pasti 2003] Pasti, C.; Gallois-Montbrun, S.; Munier-Lehmann, H.; Veron, M.; Gilles, A.M.; Deville-Bonne, D. Reaction of human UMP-CMP kinase with natural and analog substrates (2003), Eur. J. Biochem., 270, 1784-1790.
[Topalis 2007a] Topalis, D.; Kumamoto, H.; Amaya Velasco, M.F.; Dugue, L.; Haouz, A.; Alexandre, J.A.; Gallois-Montbrun, S.; Alzari, P.M.; Pochet, S.; Agrofoglio, L.A.; Deville-Bonne, D. Nucleotide binding to human UMP-CMP kinase using fluorescent derivatives - a screening based on affinity for the UMP-CMP binding site (2007), FEBS J., 274, 3704-3714.
[Alexandre 2007a] Alexandre, J.A.; Roy, B.; Topalis, D.; Pochet, S.; Perigaud, C.; Deville-Bonne, D. Enantioselectivity of human AMP, dTMP and UMP-CMP kinases (2007), Nucleic Acids Res., 35, 4895-4904.
[Kocabas 2008] Kocabas, N.A.; Aksoy, P.; Pelleymounter, L.L.; Moon, I.; Ryu, J.S.; Gilbert, J.A.; Salavaggione, O.E.; Eckloff, B.W.; Wieben, E.D.; Yee, V.; Weinshilboum, R.M.; Ames, M.M. Gemcitabine pharmacogenomics: deoxycytidine kinase and cytidylate kinase gene resequencing and functional genomics (2008), Drug Metab. Dispos., 36, 1951-1959.
[Xu 2008] Xu, Y.; Johansson, M.; Karlsson, A. Human UMP-CMP kinase 2, a novel nucleoside monophosphate kinase localized in mitochondria (2008), J. Biol. Chem., 283, 1563-1571.
[Topalis 2007b] Topalis, D.; Kumamoto, H.; Alexandre, J.A.; Dugue, L.; Pochet, S.; Berteina-Raboin, S.; Agrofoglio, L.A.; Deville-Bonne, D. Looking for new pyrimidine acyclic nucleotide analogues designed for phosphorylation by human UMP-CMP kinase (2007), Nucleosides Nucleotides Nucleic Acids, 26, 1369-1373.
[Alexandre 2007b] Alexandre, J.A.; Roy, B.; Topalis, D.; Perigaud, C.; Deville-Bonne, D. Enantio-selectivity of human nucleoside monophosphate kinases (2007), Nucleosides Nucleotides Nucleic Acids, 26, 1375-1379.
[Liou 2010] Liou, J.Y.; Lai, H.R.; Hsu, C.H.; Chang, W.L.; Hsieh, M.J.; Huang, Y.C.; Cheng, Y.C. Modulation of human UMP/CMP kinase affects activation and cellular sensitivity of deoxycytidine analogs (2010), Biochem. Pharmacol., 79, 381-388.
[Tsao 2015] Tsao, N.; Lee, M.H.; Zhang, W.; Cheng, Y.C.; Chang, Z.F. The contribution of CMP kinase to the efficiency of DNA repair (2015), Cell Cycle, 14, 354-363.
[Topalis 2016] Topalis, D.; Nogueira, T.C.; De Schutter, T.; El Amri, C.; Krecmerova, M.; Naesens, L.; Balzarini, J.; Andrei, G.; Snoeck, R. Resistance to the nucleotide analogue cidofovir in HPV(+) cells: a multifactorial process involving UMP/CMP kinase 1 (2016), Oncotarget, 7, 10386-10401.
[Liu 2016] Liu, N.Q.; De Marchi, T.; Timmermans, A.; Trapman-Jansen, A.M.; Foekens, R.; Look, M.P.; Smid, M.; van Deurzen, C.H.; Span, P.N.; Sweep, F.C.; Brask, J.B.; Timmermans-Wielenga, V.; Foekens, J.A.; Martens, J.W.; Umar, A. Prognostic significance of nuclear expression of UMP-CMP kinase in triple negative breast cancer patients (2016), Sci. Rep., 6, 32027.
[Zhang 2020] Zhang, X.; Zhang, K.; Zhang, Y. Pigment epithelium-derived factor facilitates NLRP3 inflammasome activation through downregulating cytidine monophosphate kinase 2 A potential treatment strategy for missed abortion (2020), Int. J. Mol. Med., 45, 1436-1446 .
[Chen 2017] Chen, S.; Wang, X.; Ye, X.; Ma, D.; Chen, C.; Cai, J.; Fu, Y.; Cheng, X.; Chen, Y.; Gong, X.; Jin, J. Identification of human UMP/CMP kinase 1 as doxorubicin binding target using protein microarray (2017), SLAS Discov., 22, 1007-1015 .